Scheme of differentiation of M cells in PP
The Roles of Peyer's Patches and Microfold Cells in the Gut Immune System: Relevance to Autoimmune Diseases. Nobuhide Kobayashi, et al. Front Immunol. 2019;10:2345. PMC6794464, Figure 2

Scheme of differentiation of M cells in PP. (A) RANKL expressed on M-cell inducer (MCi) cells initiate the differentiation of M cells. RANK signaling induces the transcription factor Spi-B and Sox8 parallelly. Spi-B+Sox8+GP2− cells are immature M cells that have low uptake activity. Sox8 directly induces the expression of GP2. GP2+ cells are mature M cells that have high uptake activity. (B) Signaling pathway of M-cell differentiation. RANKL signaling activates canonical NF-κB (p50/RelA) through TRAF6. Canonical NF-κB signaling is required for the activation of non-canonical NF-κB (p52/RelB), which regulates early M-cell marker genes. p52/RelB directly upregulates the expression of transcription factors Spi-B and Sox8. Sox8 directly binds to the Gp2 promoter. Both Spi-B and Sox8 are required for Gp2 expression and M-cell maturation.

Possible Homo sapiens genes, matched automatically to the figure's text: GP2, SPIB, SOX8, MARCKSL1, ANXA5, TRAF6, TNFAIP2, RELA, RELB, CCL20
